OXSR1 (Homo sapiens): relations recorded in Comparative Toxicogenomics Database
This database curates links between chemicals and genes. Its gene-to-gene pairs are inferred by rule, often only because both genes are linked to the same chemical, so the cited papers may not show a direct effect.

OXSR1 has its expression controlled by FGF2 [PMID 37664457].
OXSR1 has its state changed by AQP7 [PMID 11972053, 32406909]; AQP9 [PMID 11972053, 19341753, 32406909]; AS3MT [PMID 28537708, 32406909]; CTSL [PMID 23968587, 32406909]; GSTO1 [PMID 16930657, 32406909]; PNP [PMID 12928150, 19248796, 32406909]; SLCO1B1 [PMID 16479312, 32406909].
OXSR1 is affected by 1-chloro-2,4-dinitrobenzene; 2,4,6-tribromophenol [PMID 31675489]; 2,4-dibromophenyl 2,4,6-tribromophenyl ether [PMID 31675489]; 3,3',5,5'-tetrabromobisphenol A [PMID 31675489]; Arsenic [PMID 33736254]; FR900359 [PMID 37730182]; Zinc deficiency [PMID 18593933]; aflatoxin B1 [PMID 27153756]; aristolochic acid A [PMID 33212167]; arsenite(3-) [PMID 32406909]; benzo[a]pyrene diol epoxide I [PMID 19150397]; benzo[e]pyrene [PMID 30157460]; bis(2-chloroethyl) sulfide [PMID 12884408, 25102026]; bisphenol A [PMID 37567409]; cadmium sulfide [PMID 27866839]; chloropicrin [PMID 26352163]; cisplatin [PMID 27392435]; decabromodiphenyl ether [PMID 31675489]; divanadium pentaoxide [PMID 17459161]; hexadecanoic acid [PMID 33736254]; ivermectin [PMID 32959892]; methapyrilene [PMID 30157460]; methylarsonous acid [PMID 22108045].
OXSR1 is in a complex with G3BP1.